MNXR122650: reaction in the MetaNetX namespace

Reaction: 1H-Indole-3-acetic acid, 2,3-dihydro-3-hydroxy-2-oxo- + a D-glucoside = dioxindole-3-acetyl-3-O-beta-glucose + a non glucosylated D-glucose acceptor
Not balanced or not checked.
Compounds:
- 1H-Indole-3-acetic acid, 2,3-dihydro-3-hydroxy-2-oxo- (MNXM4577; chebi:181565), C10H9NO4, charge 0, SMILES O=C(O)CC1(O)C(=O)NC2=C1C=CC=C2
- a D-glucoside (MNXM731052; chebi:35436), C6H11O6*, charge 0, SMILES [*]OC1O[C@H](CO)[C@@H](O)[C@H](O)[C@H]1O
- dioxindole-3-acetyl-3-O-beta-glucose (MNXM482127; metacycM:CPD-9642), C16H18NO9, charge -1, SMILES O=C([O-])CC1(O[C@@H]2O[C@H](CO)[C@@H](O)[C@H](O)[C@H]2O)C(=O)NC2=C1C=CC=C2
- a non glucosylated D-glucose acceptor (MNXM96067; metacycM:Non-Glucosylated-Glucose-Acceptors), H4O*, charge 0, SMILES [H]O[*]([H])([H])[H]

The same reaction in each source database:
- MetaCyc RXN-9131: 2-(3-hydroxy-2-oxo-1H-indol-3-yl)acetate + a glucosylated D-glucose acceptor => dioxindole-3-acetyl-3-O-beta-glucose + a non glucosylated D-glucose acceptor
